Organism: Homo sapiens
Source: miRTarBase
Content: experimentally tested microRNA to target interactions; genes are those of the organism named

Repressed targets with strong evidence (12):
- CXCL8 (C-X-C motif chemokine ligand 8): ELISA, Flow, Immunohistochemistry, In situ hybridization, Luciferase reporter assay, Microarray, qRT-PCR, Western blot (site 5'GUGAGGACAUGUGGAAGCACUUU3'); ELISA, Flow, Immunohistochemistry, In situ hybridization, Luciferase reporter assay, Microarray, qRT-PCR, Western blot; PMID 26199092
- MTDH (metadherin): Luciferase reporter assay, qRT-PCR; PMID 26176806
- ESR1 (estrogen receptor 1): Luciferase reporter assay, Microarray; PMID 19684618
- UBE3A (ubiquitin protein ligase E3A): Western blotting, Luciferase reporter assay, qRT-PCR; PMID 31949242
- AKT1 (AKT serine/threonine kinase 1): Luciferase reporter assay (site ccctcagatgatctctccacggtagcacttgaccttttcgacgctta, ccctcagatgatctctccacggtcaacagggaccttttcgacgctta); PMID 23185040
- GAB2 (GRB2 associated binding protein 2): ELISA, Luciferase reporter assay, qRT-PCR, Western blot; PMID 28412750
- HOXA-AS2 (HOXA cluster antisense RNA 2): Luciferase reporter assay, Western blotting, qRT-PCR, In situ hybridization; PMID 32760226
- BMPR2 (bone morphogenetic protein receptor type 2): Immunoblot, Luciferase reporter assay, qRT-PCR (site UAAAGCACUUUCUGUCAAAUA, UAAAGGUGAUUCUGUCAAAUA); PMID 22988237
- MAP3K1 (mitogen-activated protein kinase kinase kinase 1): Luciferase reporter assay (site CAUAAUUUUAUUUUUUUGGAGCACUUUUCAG, CAUAAUUUUAUUUUUUUGGACGAGUUUUCAG); PMID 26842910
- MICA (MHC class I polypeptide-related sequence A): Flow, Luciferase reporter assay, Western blot (site AAGUGCUU, AAGUGCU); PMID 23820258
- CCND1 (cyclin D1): Luciferase reporter assay, Microarray, Northern blot, Western blot (site CCTGTGATGCTGGGCACTTA); PMID 21062975
- ARL4C (ARF like GTPase 4C): Luciferase reporter assay, RNA-seq, Western blotting (site UGCGACAAUUUCUUAAGCACUUU); PMID 33880033

Weak evidence from HITS-CLIP, PMID 19536157 (10):
ACOX1, ADAM17, CDIPT, FAHD1, FAM114A1, GOLGA2, KBTBD6, MAPKAPK5, ZBED1, ZNF454

Weak evidence from HITS-CLIP, PMID 21572407 (1):
- PCNX2 (pecanex 2)

Weak evidence from HITS-CLIP, PMID 22927820 (7):
- SLC35F6 (solute carrier family 35 member F6)
- ENTPD4 (ectonucleoside triphosphate diphosphohydrolase 4)
- STAC2 (SH3 and cysteine rich domain 2)
- CCDC30 (coiled-coil domain containing 30)
- MTMR9 (myotubularin related protein 9)
- LIAS (lipoic acid synthetase)
- HAS2 (hyaluronan synthase 2)

Weak evidence from HITS-CLIP, PMID 23313552 (124):
ABCG8, ABHD18, ACOT9, ANKS4B, APEX2, ASB16, ATP1B3, BCAS4, BHMT2, BKGD, C14orf119, C1orf50, CAPZA2, CCDC125, CCDC198, CCL5, CD28, CEP104, CFAP68, CPT1A, CXorf38, DCTN5, DDI2, DNAJB13, DNAJB4,
DNAL1, DRAXIN, EIF2B2, ESR2, F2RL1, FAAP24, FKBP14, FOXRED2, GDF5-AS1, GEMIN8, GNB5, GPR137B, GPRIN3, GTF2H3, GTF2IRD2, GTF2IRD2B, H2BC11, HOOK3, HS3ST1, IRAK4, ISCA2, KCND3, KCNK6, KLHL27, LDHD,
LGSN, LINC00598, LRIF1, LRRD1, LY6G5B, MAN2B2, MANEAL, METTL8, MINK1, MSH3, MSRB2, MTRFR, MYLK3, MYO1F, MYPN, NOL9, NUDT3, NUGGC, OCIAD1, ORAI2, PARD3, PDE4C, PDHB, PIGO, PRPF4,
PRXL2A, PTGIS, QRFPR, RABGAP1L, RBM41, RFK, RNF115, RNF19B, RNF34, RTN2, SANBR, SERINC1, SF3B3, SGTB, SH3BP5, SLC1A5, SLC25A33, SLC35F5, SLC6A4, SLC7A11, SPRING1, STX4, SUGP1, SYNPO2L, TENT4B,
THEM4, TIMM10, TLR7, TMEM127, TMOD3, TNIP3, TRAF3IP2, TRIOBP, TSPAN6, UBE2V2, UBOX5, USP15, VPS53, WWC1, XTBD1, ZMAT3, ZNF174, ZNF347, ZNF426, ZNF446, ZNF578, ZNF665, ZNF7, ZYG11A

Weak evidence from HITS-CLIP, PMID 23706177 (7):
ABI2, N4BP2L2, RAB42, RMND1, UBL3, WDR73, ZNF785

Weak evidence from HITS-CLIP, PMID 23824327 (37):
RPL14 MFSD2A POLR3F RANGAP1 TMEM105 SLC35H1 POLM WDR53 CHCHD5 LSM3 DEGS1 GATAD1 SIPA1L2 ELOC SEC23B C15orf40 PTGDR2 MELK PNRC1 CBX5 H2BC8 SRCAP GTF2H2C ZNF554 SORD
TM4SF5 CYB5A SPCS1 ICA1L OSTM1 COLEC12 APOH RABAC1 SPIB FBXL2 FEM1A MSANTD4

Weak evidence from HITS-CLIP, PMID 24906430 (1):
MYH9

Weak evidence from HITS-CLIP, PMID 27418678 (12):
- C17orf75 (chromosome 17 open reading frame 75)
- DCPH1 (damage control phosphatase 1)
- DNAAF10 (dynein axonemal assembly factor 10)
- FAM241A (family with sequence similarity 241 member A)
- IGDCC3 (immunoglobulin superfamily DCC subclass member 3)
- LRRC58 (leucine rich repeat containing 58)
- MPPE1 (metallophosphoesterase 1)
- MRPS10 (mitochondrial ribosomal protein S10)
- OLAH (oleoyl-ACP hydrolase)
- SON (SON DNA and RNA binding protein)
- SP2 (Sp2 transcription factor)
- ZNF786 (zinc finger protein 786)

Weak evidence from PAR-CLIP, HITS-CLIP, PMID 21572407 (1):
- ULK1 (unc-51 like autophagy activating kinase 1)

Weak evidence from PAR-CLIP, PMID 20371350 (20):
AGMAT, C18orf32, CCDC6, CLIP4, COX6B1, CRK, HAUS8, KBTBD2, KCNB1, KLHL21, LRP12, NR2F2, PAPLN, POU2F1, PRC1, PRRG4, PSD3, RBM12B, RPL17-C18orf32, ZBTB18

Weak evidence from PAR-CLIP, PMID 21572407 (40):
- RHOC (ras homolog family member C)
- RNF157 (ring finger protein 157)
- F2RL3 (F2R like thrombin or trypsin receptor 3)
- MASTL (microtubule associated serine/threonine kinase like)
- LIN52 (lin-52 DREAM MuvB core complex component)
- SAMD8 (sterile alpha motif domain containing 8)
- EIF2S1 (eukaryotic translation initiation factor 2 subunit alpha)
- SATB2 (SATB homeobox 2)
- PRKACB (protein kinase cAMP-activated catalytic subunit beta)
- GLO1 (glyoxalase I)
- GDF11 (growth differentiation factor 11)
- PTPDC1 (protein tyrosine phosphatase domain containing 1)
- DAD1 (defender against cell death 1)
- MED17 (mediator complex subunit 17)
- FAABTP (fatty acid amide binding transmembrane protein)
- TMEM101 (transmembrane protein 101)
- TWF1 (twinfilin actin binding protein 1)
- HSPA4L (heat shock protein family A (Hsp70) member 4 like)
- DNAJB14 (DnaJ heat shock protein family (Hsp40) member B14)
- SNAP47 (synaptosome associated protein 47)
- MBNL3 (muscleblind like splicing regulator 3)
- LCLAT1 (lysocardiolipin acyltransferase 1)
- DIS3L (DIS3 like exosome 3'-5' exoribonuclease)
- SH3GLB1 (SH3 domain containing GRB2 like, endophilin B1)
- TPD52 (tumor protein D52)
- ZNF805 (zinc finger protein 805)
- FOXJ2 (forkhead box J2)
- RGMB (repulsive guidance molecule BMP co-receptor b)
- SAMD12 (sterile alpha motif domain containing 12)
- GATA6 (GATA binding protein 6)
- KLHL28 (kelch like family member 28)
- SIK1 (salt inducible kinase 1)
- HOXB3 (homeobox B3)
- CDKN1B (cyclin dependent kinase inhibitor 1B)
- POLR3A (RNA polymerase III subunit A)
- TNKS2 (tankyrase 2)
- TMEM100 (transmembrane protein 100)
- HSPA13 (heat shock protein family A (Hsp70) member 13)
- TFAP4 (transcription factor AP-4)
- FAM89A (family with sequence similarity 89 member A)

Weak evidence from PAR-CLIP, PMID 22012620 (73):
CUL3, HABP4, NUP58, LEFTY1, ZNF264, ARL10, GALNT3, ADAT2, CAMK2A, PALS1, TIPE1, KLF3, ETNK1, LIMA1, SERF1B, RASGEF1A, DPYSL2, PAK2, REST, BRI3BP, HMBOX1, ABHD15, TIMM17A, CLCN3, KREMEN1,
HADHB, ELOVL7, MALT1, HIVEP2, FBXL7, DLGAP5, UNK, CCSAP, PER1, DPP8, SERF1A, CDC50A, MBNL1, ATP6V1C1, PIGA, MCUR1, DIAPH2, SOCS3, TNFRSF10B, GREB1, EXO5, KCNJ8, INO80D, RPRD2, AVL9,
IRF2, RAB8B, SLAIN2, NME6, HAS3, IGF1R, NHSL2, EEIG2, RNASEH1, ELAVL2, MAP1B, ESRP2, BTG1, ZNF532, SAR1B, KCTD10, FHDC1, ICMT, CECR2, TXK, CCND2, ZNF385A, SUZ12

Weak evidence from PAR-CLIP, PMID 22100165 (19):
ABLIM1, ATAD2, BACH1, CADM2, DNAJC5G, EMC1, FAM9C, FGF7, GLCE, HIP1, IFFO1, ITGA2, KMT2A, MACIR, OSBPL8, RAP1A, SORCS2, TRIML2, TSR1

Weak evidence from PAR-CLIP, PMID 22291592 (4):
- SNX5 (sorting nexin 5)
- MORC1 (MORC family CW-type zinc finger 1)
- FEM1C (fem-1 homolog C)
- DDR2 (discoidin domain receptor tyrosine kinase 2)

Weak evidence from PAR-CLIP, PMID 23446348 (77):
COX19 GPR155 UBXN2A BCL2L2 GIGYF1 HYPK KIF6 PPP1R14C GPR157 GINS4 C9orf40 CREBRF CAVIN1 RAB11FIP1 TTC9 TNRC6B MED16 HMGB1 TUBG1 TMEM134 PLA2G12A WEE1 MFN1 PFKP CYCS
IFNAR2 YOD1 EFCAB11 MCM7 FXYD5 MFAP2 SLC28A1 GABPB1 CRCP ZNF12 GRK7 CEP72 TAOK1 UBN2 CNKSR3 DNAJC10 BMP8B TMEM38A AGO3 FEM1B WSB1 MED18 SOCS5 FOXK1 ZNF514
MIXL1 PARP1 ELK4 CRISPLD2 FANCA YIPF4 PDPK1 NR2C2 QSOX1 IPO9 NEK8 SBNO1 RESF1 NR2F6 HNRNPR FZD9 KCNMB1 ZNF682 CREB1 DCTN6 ZNF317 CMPK1 SERF2 FOXK2 KCNA7
PRIM1 NFIB

Weak evidence from PAR-CLIP, PMID 23592263 (37):
- UBE2B (ubiquitin conjugating enzyme E2 B)
- DUSP2 (dual specificity phosphatase 2)
- COX10 (cytochrome c oxidase assembly factor heme A:farnesyltransferase COX10)
- CSNK1A1 (casein kinase 1 alpha 1)
- LPAR2 (lysophosphatidic acid receptor 2)
- WIPF2 (WAS/WASL interacting protein family member 2)
- FHIP2A (FHF complex subunit HOOK interacting protein 2A)
- KIF13A (kinesin family member 13A)
- MIGA2 (mitoguardin 2)
- MKNK2 (MAPK interacting serine/threonine kinase 2)
- KPNA2 (karyopherin subunit alpha 2)
- HAVCR2 (hepatitis A virus cellular receptor 2)
- BLCAP (BLCAP apoptosis inducing factor)
- RPS6KA4 (ribosomal protein S6 kinase A4)
- ZFYVE26 (zinc finger FYVE-type containing 26)
- ZNF557 (zinc finger protein 557)
- MARK2 (microtubule affinity regulating kinase 2)
- BSCL2 (BSCL2 lipid droplet biogenesis associated, seipin)
- ERGIC2 (ERGIC and golgi 2)
- ZBTB33 (zinc finger and BTB domain containing 33)
- RAB22A (RAB22A, member RAS oncogene family)
- SPRED1 (sprouty related EVH1 domain containing 1)
- SLC22A23 (solute carrier family 22 member 23)
- IL6ST (interleukin 6 cytokine family signal transducer)
- KIAA0513 (KIAA0513)
- ADA2 (adenosine deaminase 2)
- APH1A (aph-1A gamma-secretase subunit)
- MYO1D (myosin ID)
- KLF10 (KLF transcription factor 10)
- FZD6 (frizzled class receptor 6)
- NR1D2 (nuclear receptor subfamily 1 group D member 2)
- DAZAP2 (DAZ associated protein 2)
- ARID4B (AT-rich interaction domain 4B)
- ZNFX1 (zinc finger NFX1-type containing 1)
- RAD51D (RAD51 paralog D)
- CAPRIN2 (caprin family member 2)
- ZBTB34 (zinc finger and BTB domain containing 34)

Weak evidence from PAR-CLIP, PMID 24398324 (3):
RBBP6, SUCO, TXNIP

Weak evidence from PAR-CLIP, PMID 26701625 (11):
SBF1, KLHL8, COX6C, RAB3IP, FURIN, RNF4, PPARD, SYNJ2BP, KLHDC10, PLEKHM1, STK10

Weak evidence from PAR-CLIP, PMID 27292025 (14):
- DPP9 (dipeptidyl peptidase 9)
- DSTYK (dual serine/threonine and tyrosine protein kinase)
- GCNT3 (glucosaminyl (N-acetyl) transferase 3, mucin type)
- GRB10 (growth factor receptor bound protein 10)
- HNRNPUL1 (heterogeneous nuclear ribonucleoprotein U like 1)
- ISY1 (ISY1 spliceosome associated protein)
- KPNA6 (karyopherin subunit alpha 6)
- LRCH3 (leucine rich repeats and calponin homology domain containing 3)
- NDUFAF3 (NADH:ubiquinone oxidoreductase complex assembly factor 3)
- SLC12A6 (solute carrier family 12 member 6)
- SLC12A7 (solute carrier family 12 member 7)
- TRIM65 (tripartite motif containing 65)
- VAMP3 (vesicle associated membrane protein 3)
- ZNF70 (zinc finger protein 70)

microRNA: hsa-miR-302c-3p
